L-threonine biosynthesis in Aliivibrio fischeri (strain ATCC 700601 / ES114) (Vibrio fischeri)

Class: Amino-acid biosynthesis

Sub-pathway: L-threonine from L-aspartate
Step 4 of 5: Homoserine kinase, gene thrB (VF_2117), UniProt Q5E2Y4, EC 2.7.1.39
  L-homoserine + ATP = O-phospho-L-homoserine + ADP + H(+) [RHEA:13985]
  Location: Cytoplasm
  Function: Catalyzes the ATP-dependent phosphorylation of L-homoserine to L-homoserine phosphate.
  Evidence for the pathway: by sequence model
